Causal activity model. Organism: Mus musculus.

1. activity of Iah1 [mutant phenotype: PMID 32407372]
   is causally upstream of or within step 2 (gene expression) [mutant phenotype: PMID 32407372]
2. gene expression
   occurs in: epididymal fat pad [PMID 32407372]

Gene products: Iah1

Model: Iah1 mouse PMID:32407372